Pathway figure: HIF-signalling system and zebrafish homologues
Paper: Exploring the HIFs, buts and maybes of hypoxia signalling in disease: lessons from zebrafish models. Philip M. Elks, et al. Dis Model Mech. 2015 Nov 1;8(11):1349-1360. PMC4631790, F1
Text mining of the figure suggests these Danio rerio genes: vhl, hif1an, hif1aa, egln2, hif1al, egln3

Caption: Schematic diagram of the HIF-signalling system and zebrafish homologues. (A) Proteins of the HIF-signalling pathway are illustrated, with HIF proteins in green and proteins that target HIF for degradation in red. The human isoforms are listed, with their zebrafish counterparts in blue text. (B) In normoxia, the hydroxylase enzyme PHD and the VHL protein target HIF-α for ubiquitination in the cytoplasm and subsequent degradation by the proteasome. A second hydroxylase enzyme, FIH, hydroxylates a C-terminal asparagine residue on HIF-α in normoxia to repress the transactivation function of HIF. (C) In hypoxia, hydroxylase enzymes are silenced, and HIF translocates to the nucleus and binds its cofactors, where it upregulates target gene expression by binding to HREs in their regulatory regions. Abbreviations: CBP, CREB-binding protein; FIH, factor inhibiting HIF; HIF, hypoxia-inducible factor; HREs, HIF-responsive elements; P300, E1A binding protein; PHD, prolyl hydroxylase domain-containing proteins; VHL, von Hippel-Lindau.
